# IscR regulon

Organism: Aeromonas salmonicida subsp. salmonicida A449
Source: RegPrecise 3
Regulator type: Transcription factor
Regulation mode: activator (repressor)
Size: 9 genes in 2 operons
Method: comparative genomics reconstruction; positions are relative to the first gene's start codon

Regulated operons:
Operon iscR-iscS-iscU-iscA-ASA_2609-hscB-hscA-fdx
  Site: ATACTTGACTGTTTTAGTCGGGTAT at -70 (score 7.4)
  iscR (ASA_2613): Iron-sulfur cluster regulator IscR
  iscS (ASA_2612): Cysteine desulfurase (EC 2.8.1.7), IscS subfamily
  iscU (ASA_2611): Iron-sulfur cluster assembly scaffold protein IscU
  iscA (ASA_2610): Iron binding protein IscA for iron-sulfur cluster assembly
  ASA_2609: Hypothetical protein
  hscB (ASA_2608): Chaperone protein HscB
  hscA (ASA_2607): Chaperone protein HscA
  fdx (ASA_2606): ferredoxin, 2Fe-2S type, ISC system
Operon erpA
  Site: ATACTTGAACTAAACAGTCGGGTAT at -78 (score 6.9)
  erpA (ASA_0800): ErpA, essential respiratory protein A / probable iron binding protein from the HesB_IscA_SufA family

Biological process: Iron-sulfur cluster biogenesis
Effector: Iron-sulfur cluster redox state
Regulator family: Rrf2
Regulator locus tag: ASA_2613
Regulog: IscR - Psychromonadaceae/Aeromonadales
